NFE2/Nrf2 repression leads to Increase, Lipid peroxidation
Key event relationship 3712, AOP-Wiki
Upstream event: NFE2/Nrf2 repression
Downstream event: Increase, Lipid peroxidation

Part of:
- Suppression of Keap1 cysteine oxidation leading to liver inflammation (AOP 615)